Organism: Homo sapiens
Type: enzyme
EC: 3.4.23.50
Location: Cytoplasmic
General function: Involved in nucleic acid binding
Specific function: Retroviral proteases have roles in processing of the primary translation products and the maturation of the viral particle. Endogenous Pro proteins may have kept, lost or modified their original function during evolution. This endogenous protein has retained most of the characteristics of retroviral proteases
Domains: G-patch; (PF01585), RVP (PF00077)

## Associated metabolites
Urea

## Gene Ontology
Component: intracellular; cell part
Function: peptidase activity; peptidase activity, acting on l-amino acid peptides; endopeptidase activity; aspartic-type endopeptidase activity; hydrolase activity; catalytic activity; binding; nucleic acid binding
Process: metabolic process; proteolysis; protein metabolic process; macromolecule metabolic process

## References
PMID 15372022, PMID 3021993, PMID 10469592, PMID 8627242, PMID 9860826, PMID 11278433

Protein: HERV-K_5q33.3 provirus ancestral Pro protein (gene ERVK-10, UniProt P10265, HMDBP10700); also called HERV-K10 Pro protein, HERV-K107 Pro protein, PR, Protease, Proteinase